Pathway figure: Glucose Transport and Metabolism
Paper: Plant Extracts for Type 2 Diabetes: From Traditional Medicine to Modern Drug Discovery. Jinjoo Lee, et al. Antioxidants (Basel). 2021 Jan;10(1):81. PMC7827314, F1

Caption: Schematic Diagram of Glucose Transport and Metabolism. Glucose transport and metabolism is associated with the activation of GLUT4 as well as various enzymes such as G6pase, PEPCK, GS, and HK. The PI3K/Akt pathway and the activity of AMPK play an essential role in glucose homeostasis. Numerous plant extracts regulated glucose metabolism in type 2 diabetes by regulating the expression of such factors. (a) Gluconeogenesis, (b) glycogen synthesis (c) glucose translocation, (d) glycolysis. (IRS-1, Insulin receptor substrate 1; PI3K, Phosphoinositide 3-kinase; PIP2, Phosphatidylinositol-4,5-bisphosphate; PIP3, Phosphatidylinositol-3,4,5-triphosphate; Akt; Protein kinase B; GSK3, glycogen synthase kinase 3; GS, glycogen synthase; G6Pase; Glucose-6-phosphatase; AMPK, Adenosine 5′-monophosphate-activated protein kinase; PEPCK, Phosphoenolpyruvate carboxykinase; GLUT4, Glucose transporter; GSV, Glut4 storage vesicle; HK, Hexokinase; G6P, Glucose 6-phosphate; PEP, Phosphoenolpyruvate).
